(LAraf)2 (Xyl)3
KEGG glycan G07689

## Properties
  Mass: 678.6
  Composition: (LAraf)2 (Xyl)3

## Cross-references
  CCSD
  GlyTouCan: G67654MR
  JCGGDB: JCGG-STR013393
